Molecular mechanisms underlying the emergence of polygenetic antifungal drug resistance in msh2 mismatch repair mutants of Cryptococcus
Molecular mechanisms underlying the emergence of polygenetic antifungal drug resistance in msh2 mismatch repair mutants of Cryptococcus. Samah H. I. Albehaijani, et al. JAC Antimicrob Resist. 2022 Apr;4(2):dlac033. PMC8986524, F3

Genes encoding components of membrane trafficking pathways mutated in the msh2Δ antifungal drug-resistant strains. Schematic of the membrane trafficking pathways in a fungal cell (adapted from Feyder et al.) showing the role of proteins encoded by genes mutated in the msh2Δ antifungal drug-resistant strains (black text). Transporting newly synthesized proteins from the endoplasmic reticulum (ER) to the Golgi requires formation of COPII vesicles (involves Sec23) and the fusion of vesicles tethered to the Golgi membrane that is dependent on the GTPase Ypt1 and Trs130, a component of the transport protein particle (TRAPP) complex, which acts as a multimeric guanine nucleotide exchange factor for Ypt1 (brown arrow). Snx3 is a late-Golgi sorting nexin and Kes1 is required for negative regulation of Golgi secretory functions. Secretion from the Golgi to the plasma membrane (pink arrow) requires the exocyst complex, containing Sec8, to tether post-Golgi secretory vesicles to sites of exocytosis. There are two pathways from the Golgi to the vacuole: the direct ALP pathway (dark blue arrow) and the indirect VPS pathway via endosomes (light blue arrow). In the ALP pathway (dark blue arrow), ALP is packaged into vesicles through the AP-3 adapter complex, containing Apl6 and Apl3, which also recruits clathrin. In the VPS pathway (light blue arrow), soluble carboxypeptidase Y pro-protease (CPY) binds to its receptor Vps10 in the Golgi lumen and is transported from the trans-Golgi network via AP-1 adapter and clathrin-coated vesicles to endosomes. The Rab GTPase Vps21 and guanine exchange factor for Rab GTPases Vps9 are required for Golgi-endosome trafficking. Vps16 and Vps39 are part of the HOPS complex essential for docking and fusion of vesicles. Fusion of the late endosome (multivesicular body, MVB) to the vacuole also requires the HOPS complex. In the late endosome, proteins are sorted into vesicles that bud into the lumen in a process that requires the ESCRT complexes containing Hse1 (ESCRT-0) and Snf7 (ESCRT-III). The endocytic pathway (red) and retrograde transport (green dashed arrows) are also indicated.

Text mining of the figure suggests these Homo sapiens genes: SNX3, VPS16, VPS39, 110740339
